A4galt (MGI:MGI:3512453)
GO-CAM causal activity model. Organism: Mus musculus.

Annotated activities:
- A4galt has galactosyltransferase activity [sequence orthology: GO_REF:0000008]
- A4galt has lactosylceramide 4-alpha-galactosyltransferase activity; occurs in metanephros [mutant phenotype: PMID 16476743]
- A4galt acts causally upstream of or within globoside biosynthetic process (occurs in metanephros) [mutant phenotype: PMID 16476743]
- A4galt acts causally upstream of or within plasma membrane organization [sequence orthology: GO_REF:0000008]
- A4galt has toxic substance binding [mutant phenotype: PMID 16476743]
Other statements:
- A4galt (located in membrane) [sequence orthology: GO_REF:0000008]